IG;KIR
Organism: Homo sapiens
Source: Surfaceome, subclasses

Members (15):
KIR2DL1, KIR2DL2, KIR2DL3, KIR2DL4, KIR2DL5A, KIR2DL5B, KIR2DS1, KIR2DS2, KIR2DS3, KIR2DS4, KIR2DS5, KIR3DL1, KIR3DL2, KIR3DL3, KIR3DS1